Organism: Thermostichus vulcanus (Synechococcus vulcanus)

Sub-pathway: protoporphyrinogen-IX from coproporphyrinogen-III (AdoMet route)
Step 1 of 1: Oxygen-independent coproporphyrinogen III oxidase, gene hemN, UniProt O31067, EC 1.3.98.3
  coproporphyrinogen III + 2 S-adenosyl-L-methionine = protoporphyrinogen IX + 2 5'-deoxyadenosine + 2 L-methionine + 2 CO2 [RHEA:15425]
  Cofactors: [4Fe-4S] cluster
  Location: Cytoplasm

Pathway: protoporphyrin-IX biosynthesis (porphyrin-containing compound metabolism) in Thermostichus vulcanus (Synechococcus vulcanus).
